alaA-yfbR
Escherichia coli K-12 MG1655, RegulonDB 14.5

Location: 2407561-2409461, forward strand
Promoter sequences: the transcription start is the capital letter

Genes in order:
1. alaA (b2290): glutamate—pyruvate aminotransferase AlaA
2. yfbR (b2291): dCMP phosphohydrolase

Transcription units:
- alaA, from promoter alaAp9 (sigma32), start -153 from alaA, sequence aagaatcagaacaattcactatataacattgcatgtaaagcatatacacctcattattttGtcattattaagttattaaca; repressed by Lrp-L-leucine. Weak evidence, PMID 20729367.
- yfbR, from promoter yfbRp3 (sigma32), start -31 from yfbR, sequence agctgtaatcttaatttcactgccggagattgcatccggcagcgttatcccgccacaatgAcctgatgatgtcatcatacg; activated by CysB-O-acetyl-L-serine. Weak evidence.
- alaA, yfbR. Weak evidence, PMID 20729367.
